Relations of Homo sapiens NAPA-AS1 in Comparative Toxicogenomics Database, through Pathway Commons

NAPA-AS1 is affected by cisplatin [PMID 27392435].